TJP2 (Homo sapiens): relations recorded in Comparative Toxicogenomics Database
This database curates links between chemicals and genes. Its gene-to-gene pairs are inferred by rule, often only because both genes are linked to the same chemical, so the cited papers may not show a direct effect.

TJP2 has its expression controlled by FGF2 [PMID 37664457]; NOG [PMID 27188386]; PARP1 [PMID 28983606]; PPARA [PMID 19710929].
TJP2 is affected by (-)-epigallocatechin 3-gallate [PMID 22079256]; 17beta-estradiol [PMID 20660070]; 2,3',4,4',5-Pentachlorobiphenyl [PMID 22906770]; 2,3,7,8-tetrachlorodibenzodioxine [PMID 17101203, 20106945, 21354282, 33387578]; 2,4,6-tribromophenol [PMID 31675489]; 2-amino-14,16-dimethyloctadecan-3-ol [PMID 32044396]; 3,3',5,5'-tetrabromobisphenol A [PMID 31675489]; 4,4'-sulfonyldiphenol [PMID 34186270]; 5-aza-2'-deoxycytidine [PMID 23300844]; Aflatoxin B2 alpha [PMID 30157460]; Arsenic Trioxide [PMID 26705709, 30032600, 30225639]; CGP 52608 [PMID 28238834]; FR900359 [PMID 37730182]; N(alpha)-methyl-L-tryptophan [PMID 31054353]; S-(1,2-dichlorovinyl)-L-cysteine [PMID 35811015]; acrolein [PMID 32699268]; aflatoxin B1 [PMID 27153756]; all-trans-retinoic acid [PMID 23724009]; alpha-pinene [PMID 32699268]; benzo[a]pyrene [PMID 17879257, 19770486, 21632981, 22228805, 27901495, 31255691]; benzo[a]pyrene diol epoxide I [PMID 19150397]; bis(2-chloroethyl) sulfide [PMID 19845377]; bis(2-ethylhexyl) phthalate [PMID 31163220]; bisphenol A [PMID 31675489, 37567409]; caffeine [PMID 35688186].
TJP2 is affected by calcitriol [PMID 26485663]; chenodeoxycholic acid [PMID 33819548]; cisplatin [PMID 21858171, 23300844, 27392435, 27594783]; cobalt dichloride [PMID 19320972]; coumarin [PMID 35688186]; cyclosporin A [PMID 20106945, 33819548]; decabromodiphenyl ether [PMID 31675489]; deoxycholic acid [PMID 33819548]; dexamethasone [PMID 25047013]; dibenzo[a,l]pyrene [PMID 31255691]; dorsomorphin [PMID 27188386]; ethyl methanesulfonate [PMID 23649840]; formaldehyde [PMID 20655997]; glycochenodeoxycholic acid [PMID 33819548]; glycocholic acid [PMID 33819548]; glycodeoxycholic acid [PMID 33819548]; hydroquinone [PMID 28983606]; ivermectin [PMID 32959892]; lipopolysaccharide [PMID 22906770, 35811015]; menadione [PMID 20044591]; mercury dibromide [PMID 26272509, 27188386]; methylmercury chloride [PMID 28001369]; nefazodone [PMID 33819548]; okadaic acid [PMID 30926360]; ozone [PMID 32699268, 35430440].
TJP2 is affected by paracetamol [PMID 21420995, 33819548]; perfluorononanoic acid [PMID 32588087]; phenylmercury acetate [PMID 26272509, 27188386]; pirinixic acid [PMID 19710929]; piroxicam [PMID 21858171]; potassium chromate [PMID 22079256]; progesterone [PMID 20660070]; quercetin [PMID 21632981, 35688186]; silicon dioxide [PMID 25895662]; sodium arsenite [PMID 34032870]; sunitinib [PMID 31533062]; temozolomide [PMID 31758290]; trichostatin A [PMID 24935251]; triclosan [PMID 34681664]; valproic acid [PMID 23179753, 24383497, 25979313, 26272509, 27188386]; volatile organic compound [PMID 32699268].
TJP2 is in a complex with RORA.